Candidate Homo sapiens genes, from OCR of the figure and alias matching: AKR1A1, ARMC9, SYNM, ARC, NOL3, CGA, DST

Caption: Efferent and afferent nerve pathways linking the hypothalamus and the liver. At the top, a schematic representation of the hypothalamus highlights its individual nuclei. At the bottom, from left to right, the parasympathetic branch (blue line) and the sympathetic branch (red line) of the efferent nerves pathways are depicted, transmitting signals from the hypothalamus to the liver. On the right, an outline of the afferent nerve pathways between the liver and hypothalamus: the brown line represents the vagal afferent pathway, while the turquoise line represents the spinal afferent nerve pathway. PVN: periventricular nucleus of the hypothalamus; LHA: lateral hypothalamic area; VMH: ventromedial nucleus; DMH: dorsomedial nucleus of the hypothalamus; ARC: arcuate nucleus of the hypothalamus; 3 V: third ventricle; DMN: dorsal motor nucleus of the hypothalamus; IML: intermediolateral column; DRG: dorsal root ganglia
Paper: Hypothalamus-liver talks: whispers in the language of metabolism. Vitor Ferreira, et al. Rev Endocr Metab Disord. 2026 Mar 30;27(3). PMC13246552, F1
Pathway figure: Efferent and afferent nerve pathways linking the hypothalamus and the liver
